PDE6G (Homo sapiens): relations recorded in Recon X
Pathway Commons derived these pairs by rule from the database's reactions. Any PMIDs belong to those reactions, and may not test the pair.

PDE6G catalyses a step that follows the step catalysed by GUCY1A1 [PMID 1352257, 1356371, 1720239, 1722240, 2155175, 2161380 and 43 more]; GUCY1A2 [PMID 1352257, 1356371, 1720239, 1722240, 2155175, 2161380 and 43 more]; GUCY1B1 [PMID 1352257, 1356371, 1720239, 1722240, 2155175, 2161380 and 43 more]; GUCY1B2 [PMID 1352257, 1356371, 1720239, 1722240, 2155175, 2161380 and 43 more]; GUCY2C [PMID 1352257, 7601467, 7761400, 7777544, 7954658, 8786098 and 24 more]; GUCY2D [PMID 1352257, 1356371, 1720239, 1722240, 2155175, 2161380 and 43 more]; GUCY2F [PMID 1352257, 1356371, 1720239, 1722240, 2155175, 2161380 and 43 more]; NPR1 [PMID 1352257, 7601467, 7761400, 7777544, 7954658, 8786098 and 24 more].
PDE6G catalyses a step that precedes the step catalysed by AKR1A1 [PMID 8786098, 8884271, 9210593, 9419816, 9624146, 9716380 and 12 more]; AKR1B1 [PMID 8786098, 8884271, 9210593, 9419816, 9624146, 9716380 and 12 more]; GMPR [PMID 218932, 1720239, 1722240, 2155175, 2161380, 2473195 and 28 more]; GMPR2 [PMID 218932, 1720239, 1722240, 2155175, 2161380, 2473195 and 28 more]; GUK1 [PMID 8786098, 8884271, 9210593, 9419816, 9624146, 9716380 and 10 more]; NT5C2 [PMID 8450671, 8786098, 8884271, 9210593, 9419816, 9624146 and 11 more].
PDE6G controls consumption of 3',5'-cyclic GMP(1-) [PMID 8786098, 8884271, 9210593, 9419816, 9624146, 9716380 and 10 more].
PDE6G controls production of guanosine 5'-monophosphate(2-) [PMID 1720239, 1722240, 2155175, 2161380, 2473195, 2835761 and 24 more].
PDE6G is in a complex with PDE6A; PDE6B; PDE6C; PDE6D.